Reaction: alpha-D-glucose 1,6-bisphosphate (MNXM1102141) + H(+) (MNXM1) + ADP (MNXM40333) = alpha-D-glucose 1-phosphate (MNXM1364214) + ATP (MNXM3)
Mass and charge balanced.
Compounds:
- alpha-D-glucose 1,6-bisphosphate (MNXM1102141; chebi:58392), C6H10O12P2, charge -4, SMILES O=P([O-])([O-])OC[C@H]1O[C@H](OP(=O)([O-])[O-])[C@H](O)[C@@H](O)[C@@H]1O
- H(+) (MNXM1; mnx:PROTON), H, charge 1, SMILES [H+]
- ADP (MNXM40333; chebi:456216), C10H12N5O10P2, charge -3, SMILES NC1=NC=NC2=C1N=CN2[C@@H]1O[C@H](COP(=O)([O-])OP(=O)([O-])[O-])[C@@H](O)[C@H]1O
- alpha-D-glucose 1-phosphate (MNXM1364214; chebi:58601), C6H11O9P, charge -2, SMILES O=P([O-])([O-])O[C@H]1O[C@H](CO)[C@@H](O)[C@H](O)[C@H]1O
- ATP (MNXM3; chebi:30616), C10H12N5O13P3, charge -4, SMILES NC1=NC=NC2=C1N=CN2[C@@H]1O[C@H](COP(=O)([O-])OP(=O)([O-])OP(=O)([O-])[O-])[C@@H](O)[C@H]1O

The same reaction in each source database:
- KEGG: ATP + D-Glucose 1-phosphate <=> ADP + alpha-D-Glucose 1,6-bisphosphate
- MetaCyc: alpha-D-glucopyranose 1-phosphate + ATP => H+ + alpha-D-glucose 1,6-bisphosphate + ADP
- Rhea: alpha-D-glucose 1-phosphate + ATP = alpha-D-glucose 1,6-bisphosphate + ADP + H(+)
- ModelSEED: ATP + Glucose-1-phosphate = ADP + H+ + D-glucose-1,6-biphosphate

Names: ATP:D-glucose-1-phosphate 6-phosphotransferase; phosphoglucokinase
EC numbers: 2.7.1.10 (phosphoglucokinase)
Source identifiers: KEGG R00949, MetaCyc PHOSPHOGLUCOKINASE-RXN, Rhea 13377, ModelSEED rxn39278
MetaNetX MNXR189102
